# CD19
Organism: Homo sapiens

Complexes listed under this subunit:
A8K008, CD19, Q6P5S8 [PDB; PDB:6al5]